Curcumin (part 5 of 6)
Rattus norvegicus, Comparative Toxicogenomics Database, MeSH D003474

- Curcumin inhibits the reaction [Rotenone results in increased DNA catabolic process, endonucleolytic], in Brain (PMID 34042043)
- Curcumin inhibits the reaction [Doxorubicin results in increased DNA modification], in Heart (PMID 29315967)
- Curcumin inhibits the reaction [[Doxorubicin results in increased DNA modification] which results in increased abundance of 8-Hydroxy-2'-Deoxyguanosine], in Heart (PMID 29315967)
- Curcumin inhibits the reaction [Acrylamide results in decreased dopamine biosynthetic process], in Brain (PMID 25199698)
- Curcumin inhibits the reaction [[Rotenone affects dopamine metabolic process] which results in decreased abundance of Dopamine], in Brain (PMID 34042043)
- Curcumin inhibits the reaction [sodium arsenite results in decreased estradiol 17-beta-dehydrogenase activity], in Ovary (PMID 31199764)
- Curcumin inhibits the reaction [[Lamotrigine affects estrogen metabolic process] which results in decreased abundance of Estrogens], in Serum (PMID 38050455)
- Curcumin inhibits the reaction [[sodium arsenite affects estrogen metabolic process] which results in decreased abundance of Estradiol], in Ovary (PMID 31199764)
- Curcumin inhibits the reaction [sodium arsenite affects estrous cycle], in Vagina (PMID 31199764)
- Curcumin inhibits the reaction [[boldenone undecylenate results in increased abundance of boldenone] which results in increased fear-induced aggressive behavior] (PMID 34719837)
- Curcumin inhibits the reaction [AGT protein results in increased fibroblast proliferation], in Myocardium (PMID 26648693)
- Curcumin inhibits the reaction [[sodium arsenite affects folic acid metabolic process] which results in decreased abundance of Folic Acid], in Serum (PMID 31199764)
- Curcumin inhibits the reaction [[sodium arsenite affects folic acid metabolic process] which results in decreased abundance of Folic Acid], in Blood (PMID 31199764)
- Curcumin inhibits the reaction [Colistin results in increased gamma-aminobutyric acid biosynthetic process], in Brain (PMID 30138604)
- [Curcumin co-treated with Lithium Chloride] inhibits the reaction [bisphenol A results in increased glial cell differentiation], in Neural Stem Cells, Cells, Cultured (PMID 25963729)
- Curcumin inhibits the reaction [bisphenol A results in increased glial cell differentiation], in Neural Stem Cells, Cells, Cultured (PMID 25963729)
- DKK1 protein promotes the reaction [Curcumin inhibits the reaction [bisphenol A results in increased glial cell differentiation]], in Neural Stem Cells, Cells, Cultured (PMID 25963729)
- Curcumin affects glucose homeostasis, in Plasma (PMID 18809455)
- Curcumin inhibits the reaction [sodium arsenite affects glucose homeostasis], in Plasma (PMID 18809455)
- Curcumin analog inhibits the reaction [sodium arsenite results in decreased glutathione biosynthetic process], in Liver (PMID 24347089)
- Curcumin inhibits the reaction [Acetaminophen results in decreased glutathione biosynthetic process], in Liver (PMID 20804811)
- Curcumin inhibits the reaction [Acetaminophen results in decreased glutathione biosynthetic process], in Kidney (PMID 20804811)
- Curcumin inhibits the reaction [Acetaminophen results in decreased glutathione biosynthetic process], in Lung (PMID 20804811)
- Curcumin inhibits the reaction [Atrazine results in decreased glutathione biosynthetic process], in Heart (PMID 24863870)
- Curcumin inhibits the reaction [Colistin results in decreased glutathione biosynthetic process], in Kidney (PMID 30138604)
- Curcumin inhibits the reaction [Colistin results in decreased glutathione biosynthetic process], in Brain (PMID 30138604)
- Curcumin inhibits the reaction [[decamethrin affects glutathione biosynthetic process] which results in decreased abundance of Glutathione], in Kidney (PMID 31454128)
- Curcumin inhibits the reaction [Diethylhexyl Phthalate results in decreased glutathione biosynthetic process], in Testis (PMID 26361869)
- Curcumin inhibits the reaction [sodium arsenite results in decreased glutathione biosynthetic process], in Liver (PMID 24347089)
- Curcumin inhibits the reaction [Streptozocin results in decreased glutathione biosynthetic process], in Pancreas (PMID 25541178)
- Curcumin inhibits the reaction [Thioacetamide results in decreased glutathione biosynthetic process], in Liver (PMID 24704557)
- [Sitagliptin Phosphate co-treated with Curcumin] inhibits the reaction [[decamethrin affects glutathione biosynthetic process] which results in decreased abundance of Glutathione], in Kidney (PMID 31454128)
- Curcumin inhibits the reaction [aluminum acetate results in increased glutathione catabolic process], in Brain, Hippocampus (PMID 25496357)
- Curcumin inhibits the reaction [lead acetate results in increased glutathione catabolic process], in Brain, Hippocampus (PMID 25496357)
- Curcumin analog inhibits the reaction [Rotenone affects glutathione metabolic process], in Dopaminergic Neurons, Cell Line (PMID 27535828)
- Curcumin analog inhibits the reaction [[Rotenone affects glutathione metabolic process] which results in decreased abundance of Glutathione], in Dopaminergic Neurons, Cell Line (PMID 27535828)
- Curcumin inhibits the reaction [[Acetaminophen affects glutathione metabolic process] which results in decreased abundance of Glutathione], in Liver (PMID 33350580)
- Curcumin inhibits the reaction [[[boldenone undecylenate results in increased abundance of boldenone] which affects glutathione metabolic process] which results in decreased abundance of Glutathione], in Prefrontal Cortex (PMID 34719837)
- Curcumin inhibits the reaction [[Doxorubicin affects glutathione metabolic process] which results in decreased abundance of Glutathione], in Heart (PMID 34047412)
- Curcumin inhibits the reaction [Doxorubicin results in increased glutathione metabolic process], in Heart (PMID 29315967)
- Curcumin inhibits the reaction [[Doxorubicin results in increased glutathione metabolic process] which results in decreased abundance of Glutathione], in Heart (PMID 29315967)
- Curcumin inhibits the reaction [methylmercuric chloride results in increased glutathione metabolic process], in Astrocytes, Cells, Cultured (PMID 31330227)
- Curcumin inhibits the reaction [[methylmercuric chloride results in increased glutathione metabolic process] which results in decreased abundance of Glutathione], in Astrocytes, Cells, Cultured (PMID 31330227)
- Curcumin inhibits the reaction [Rotenone affects glutathione metabolic process], in Dopaminergic Neurons, Cell Line (PMID 27535828)
- Curcumin inhibits the reaction [[Rotenone affects glutathione metabolic process] which results in decreased abundance of Glutathione], in Dopaminergic Neurons, Cell Line (PMID 27535828)
- Curcumin inhibits the reaction [[Tartrazine affects glutathione metabolic process] which results in decreased abundance of Glutathione], in Liver (PMID 28239801)
- Curcumin inhibits the reaction [[Thioacetamide affects glutathione metabolic process] which results in decreased abundance of Glutathione], in Liver (PMID 32718261)
- Curcumin results in increased glutathione metabolic process, in Heart (PMID 29315967)
- [Curcumin results in increased glutathione metabolic process] which results in increased abundance of Glutathione, in Heart (PMID 29315967)
- pomegranate fruit rind promotes the reaction [Curcumin inhibits the reaction [[Thioacetamide affects glutathione metabolic process] which results in decreased abundance of Glutathione]], in Liver (PMID 32718261)
- Curcumin analog inhibits the reaction [sodium arsenite results in decreased glutathione peroxidase activity], in Liver (PMID 24347089)
- [Curcumin co-treated with alpha-Tocopherol] inhibits the reaction [Chlorpyrifos results in decreased glutathione peroxidase activity], in Lung (PMID 25233897)
- Curcumin inhibits the reaction [Acetaminophen results in decreased glutathione peroxidase activity], in Plasma (PMID 20804811)
- Curcumin inhibits the reaction [Acetaminophen results in decreased glutathione peroxidase activity], in Liver (PMID 20804811, 33350580)
- Curcumin inhibits the reaction [Acetaminophen results in decreased glutathione peroxidase activity], in Kidney (PMID 20804811)
- Curcumin inhibits the reaction [Acetaminophen results in decreased glutathione peroxidase activity], in Lung (PMID 20804811)
- Curcumin inhibits the reaction [Acetaminophen results in decreased glutathione peroxidase activity], in Brain (PMID 20804811)
- Curcumin inhibits the reaction [Acetaminophen results in decreased glutathione peroxidase activity], in Heart (PMID 20804811)
- Curcumin inhibits the reaction [Acetaminophen results in decreased glutathione peroxidase activity], in Testis (PMID 20804811)
- Curcumin inhibits the reaction [Atrazine results in increased glutathione peroxidase activity], in Serum (PMID 24863870)
- Curcumin inhibits the reaction [[Cadmium Chloride results in increased abundance of Cadmium] which results in decreased glutathione peroxidase activity], in Testis (PMID 38841432)
- Curcumin inhibits the reaction [Chlorpyrifos results in decreased glutathione peroxidase activity], in Lung (PMID 25233897)
- Curcumin inhibits the reaction [decamethrin results in decreased glutathione peroxidase activity], in Kidney (PMID 31454128)
- Curcumin inhibits the reaction [[Lipopolysaccharides co-treated with Tobacco Smoke Pollution] results in decreased glutathione peroxidase activity], in Muscle, Skeletal, Mitochondria (PMID 28951138)
- Curcumin inhibits the reaction [sodium arsenite results in decreased glutathione peroxidase activity], in Liver (PMID 24347089)
- Curcumin inhibits the reaction [Tartrazine results in decreased glutathione peroxidase activity] (PMID 28239801)
- [Sitagliptin Phosphate co-treated with Curcumin] inhibits the reaction [decamethrin results in decreased glutathione peroxidase activity], in Kidney (PMID 31454128)
- Curcumin inhibits the reaction [Acetaminophen results in decreased glutathione transferase activity], in Plasma (PMID 20804811)
- Curcumin inhibits the reaction [Acetaminophen results in decreased glutathione transferase activity], in Liver (PMID 20804811)
- Curcumin inhibits the reaction [Acetaminophen results in decreased glutathione transferase activity], in Kidney (PMID 20804811)
- Curcumin inhibits the reaction [Acetaminophen results in decreased glutathione transferase activity], in Lung (PMID 20804811)
- Curcumin inhibits the reaction [Acetaminophen results in decreased glutathione transferase activity], in Brain (PMID 20804811)
- Curcumin inhibits the reaction [Acetaminophen results in decreased glutathione transferase activity], in Heart (PMID 20804811)
- Curcumin inhibits the reaction [Acetaminophen results in decreased glutathione transferase activity], in Testis (PMID 20804811)
- Curcumin inhibits the reaction [Fenitrothion results in decreased glutathione transferase activity], in Kidney (PMID 34802538)
- Curcumin analog inhibits the reaction [APP protein modified form results in increased hydrogen peroxide biosynthetic process], in PC12 Cells (PMID 30946834)
- Curcumin analog inhibits the reaction [Rotenone results in increased hydrogen peroxide biosynthetic process], in Dopaminergic Neurons, Cell Line (PMID 27535828)
- Curcumin inhibits the reaction [APP protein modified form results in increased hydrogen peroxide biosynthetic process], in PC12 Cells (PMID 30946834)
- Curcumin inhibits the reaction [Cisplatin results in increased hydrogen peroxide biosynthetic process], in Mitochondria (PMID 28698153)
- Curcumin inhibits the reaction [Rotenone results in increased hydrogen peroxide biosynthetic process], in Dopaminergic Neurons, Cell Line (PMID 27535828)
- Curcumin inhibits the reaction [[Doxorubicin affects hydrogen peroxide metabolic process] which results in increased abundance of Hydrogen Peroxide], in Heart (PMID 34047412)
- Curcumin inhibits the reaction [[Potassium Dichromate affects hydrogen peroxide metabolic process] which results in increased abundance of Hydrogen Peroxide], in Kidney Cortex, Mitochondria (PMID 32980475)
- Curcumin inhibits the reaction [[boldenone undecylenate results in increased abundance of boldenone] which results in increased irritable aggressive behavior] (PMID 34719837)
- Curcumin inhibits the reaction [Acetaminophen results in decreased lactate dehydrogenase activity], in Liver (PMID 20804811)
- Curcumin inhibits the reaction [Acetaminophen results in increased lactate dehydrogenase activity], in Plasma (PMID 20804811)
- Curcumin inhibits the reaction [Acetaminophen results in increased lactate dehydrogenase activity], in Serum (PMID 33350580)
- Curcumin inhibits the reaction [Diethylhexyl Phthalate results in decreased lactate dehydrogenase activity], in Testis (PMID 26361869)
- Curcumin inhibits the reaction [Doxorubicin results in increased lactate dehydrogenase activity], in Heart (PMID 34047412)
- Curcumin inhibits the reaction [[Mercuric Chloride results in increased abundance of Mercury] which results in increased lactate dehydrogenase activity], in Serum (PMID 27837179)
- Curcumin inhibits the reaction [Rotenone results in decreased lactate dehydrogenase activity], in Brain (PMID 34042043)
- Curcumin inhibits the reaction [sodium arsenite results in increased lactate dehydrogenase activity], in Uterus (PMID 31199764)
- Curcumin inhibits the reaction [Tartrazine results in increased lactate dehydrogenase activity], in Serum (PMID 28239801)
- Curcumin results in decreased lactate dehydrogenase activity, in Brain (PMID 34042043)
- Curcumin inhibits the reaction [Acetaminophen results in decreased L-aspartate:2-oxoglutarate aminotransferase activity], in Liver (PMID 20804811)
- Curcumin inhibits the reaction [Acetaminophen results in increased L-aspartate:2-oxoglutarate aminotransferase activity], in Plasma (PMID 20804811)
- Curcumin inhibits the reaction [Cadmium Chloride results in increased L-aspartate:2-oxoglutarate aminotransferase activity], in Serum (PMID 29421648)
- Curcumin inhibits the reaction [Tartrazine results in increased L-aspartate:2-oxoglutarate aminotransferase activity], in Serum (PMID 28239801)
- Curcumin inhibits the reaction [Thioacetamide results in increased L-aspartate:2-oxoglutarate aminotransferase activity], in Serum (PMID 32718261)
- pomegranate fruit rind promotes the reaction [Curcumin inhibits the reaction [Thioacetamide results in increased L-aspartate:2-oxoglutarate aminotransferase activity]], in Serum (PMID 32718261)
- [alpha-Tocopherol co-treated with Curcumin] inhibits the reaction [Chlorpyrifos results in increased leukocyte migration involved in inflammatory response], in Lung (PMID 25233897)
- Curcumin inhibits the reaction [aristolochic acid I results in increased leukocyte migration involved in inflammatory response], in Kidney (PMID 36037877)
- Curcumin inhibits the reaction [Chlorpyrifos results in increased leukocyte migration involved in inflammatory response], in Lung (PMID 25233897)
- Curcumin inhibits the reaction [[Lipopolysaccharides co-treated with Tobacco Smoke Pollution] results in increased leukocyte migration involved in inflammatory response], in Lung (PMID 28951138)
- Curcumin inhibits the reaction [Tobacco Smoke Pollution results in increased leukocyte migration involved in inflammatory response], in Lung (PMID 34787501)
- Curcumin analog inhibits the reaction [APP protein modified form results in increased lipid catabolic process], in PC12 Cells (PMID 30946834)
- Curcumin analog inhibits the reaction [[Monocrotaline results in increased lipid catabolic process] which results in increased abundance of Malondialdehyde], in Heart Ventricles (PMID 31407471)
- Curcumin analog inhibits the reaction [sodium arsenite results in increased lipid catabolic process], in Liver (PMID 24347089)
- Curcumin inhibits the reaction [[Acetaminophen affects lipid catabolic process] which results in increased abundance of Malondialdehyde], in Serum (PMID 33350580)
- Curcumin inhibits the reaction [Acetaminophen results in increased lipid catabolic process], in Plasma (PMID 20804811)
- Curcumin inhibits the reaction [Acetaminophen results in increased lipid catabolic process], in Liver (PMID 20804811)
- Curcumin inhibits the reaction [Acetaminophen results in increased lipid catabolic process], in Kidney (PMID 20804811)
- Curcumin inhibits the reaction [Acetaminophen results in increased lipid catabolic process], in Lung (PMID 20804811)
- Curcumin inhibits the reaction [Acetaminophen results in increased lipid catabolic process], in Brain (PMID 20804811)
- Curcumin inhibits the reaction [Acetaminophen results in increased lipid catabolic process], in Heart (PMID 20804811)
- Curcumin inhibits the reaction [Acetaminophen results in increased lipid catabolic process], in Testis (PMID 20804811)
- Curcumin inhibits the reaction [APP protein modified form results in increased lipid catabolic process], in PC12 Cells (PMID 30946834)
- Curcumin inhibits the reaction [[[boldenone undecylenate results in increased abundance of boldenone] which affects lipid catabolic process] which results in increased abundance of Malondialdehyde], in Prefrontal Cortex (PMID 34719837)
- Curcumin inhibits the reaction [Colistin results in increased lipid catabolic process], in Kidney (PMID 30138604)
- Curcumin inhibits the reaction [Colistin results in increased lipid catabolic process], in Brain (PMID 30138604)
- Curcumin inhibits the reaction [[decamethrin results in increased lipid catabolic process] which results in increased abundance of Malondialdehyde], in Kidney (PMID 31454128)
- Curcumin inhibits the reaction [[Doxorubicin affects lipid catabolic process] which results in increased abundance of Malondialdehyde], in Heart (PMID 34047412)
- Curcumin inhibits the reaction [[Lipopolysaccharides co-treated with Tobacco Smoke Pollution] results in increased lipid catabolic process], in Muscle, Skeletal, Mitochondria (PMID 28951138)
- Curcumin inhibits the reaction [[sodium arsenite affects lipid catabolic process] which results in increased abundance of Malondialdehyde], in Uterus (PMID 31199764)
- Curcumin inhibits the reaction [sodium arsenite results in increased lipid catabolic process], in Liver (PMID 24347089)
- Curcumin inhibits the reaction [Streptozocin results in increased lipid catabolic process], in Pancreas (PMID 25541178)
- [Sitagliptin Phosphate co-treated with Curcumin] inhibits the reaction [[decamethrin results in increased lipid catabolic process] which results in increased abundance of Malondialdehyde], in Kidney (PMID 31454128)
- Curcumin analog inhibits the reaction [Copper Sulfate results in increased lipid oxidation], in Kidney (PMID 30431687)
- Curcumin analog inhibits the reaction [[Copper Sulfate results in increased lipid oxidation] which results in increased abundance of Malondialdehyde], in Kidney (PMID 30431687)
- Curcumin analog inhibits the reaction [Rotenone results in increased lipid oxidation], in Dopaminergic Neurons, Cell Line (PMID 27535828)
- Curcumin analog inhibits the reaction [[Rotenone results in increased lipid oxidation] which results in increased abundance of Malondialdehyde], in Dopaminergic Neurons, Cell Line (PMID 27535828)
- [Curcumin co-treated with alpha-Tocopherol] inhibits the reaction [[Chlorpyrifos results in increased lipid oxidation] which results in increased abundance of Lipid Peroxides], in Lung (PMID 25233897)
- Curcumin inhibits the reaction [[Chlorpyrifos results in increased lipid oxidation] which results in increased abundance of Lipid Peroxides], in Lung (PMID 25233897)
- Curcumin inhibits the reaction [Copper Sulfate results in increased lipid oxidation], in Kidney (PMID 30431687)
- Curcumin inhibits the reaction [[Copper Sulfate results in increased lipid oxidation] which results in increased abundance of Malondialdehyde], in Kidney (PMID 30431687)
- Curcumin inhibits the reaction [Diclofenac results in increased lipid oxidation], in Stomach (PMID 28733234)
- Curcumin inhibits the reaction [Diclofenac results in increased lipid oxidation], in Intestine, Small (PMID 28733234)
- Curcumin inhibits the reaction [[Diclofenac results in increased lipid oxidation] which results in increased abundance of Malondialdehyde], in Stomach (PMID 28733234)
- Curcumin inhibits the reaction [[Diclofenac results in increased lipid oxidation] which results in increased abundance of Malondialdehyde], in Intestine, Small (PMID 28733234)
- Curcumin inhibits the reaction [Doxorubicin results in increased lipid oxidation], in Heart (PMID 29315967)
- Curcumin inhibits the reaction [[Doxorubicin results in increased lipid oxidation] which results in increased abundance of Malondialdehyde], in Heart (PMID 29315967)
- Curcumin inhibits the reaction [[Fenitrothion affects lipid oxidation] which results in increased abundance of Malondialdehyde], in Liver (PMID 34802538)
- Curcumin inhibits the reaction [[Fenitrothion affects lipid oxidation] which results in increased abundance of Malondialdehyde], in Kidney (PMID 34802538)
- Curcumin inhibits the reaction [Ketamine results in increased lipid oxidation], in PC12 Cells (PMID 36305173)
- Curcumin inhibits the reaction [Ketamine results in increased lipid oxidation], in Cerebral Cortex (PMID 36305173)
- Curcumin inhibits the reaction [Ketamine results in increased lipid oxidation], in Hippocampus (PMID 36305173)
- Curcumin inhibits the reaction [[Ketamine results in increased lipid oxidation] which results in increased abundance of Malondialdehyde], in PC12 Cells (PMID 36305173)
- Curcumin inhibits the reaction [[Ketamine results in increased lipid oxidation] which results in increased abundance of Malondialdehyde], in Cerebral Cortex (PMID 36305173)
- Curcumin inhibits the reaction [[Ketamine results in increased lipid oxidation] which results in increased abundance of Malondialdehyde], in Hippocampus (PMID 36305173)
- Curcumin inhibits the reaction [Rotenone results in increased lipid oxidation], in Dopaminergic Neurons, Cell Line (PMID 27535828)
- Curcumin inhibits the reaction [[Rotenone results in increased lipid oxidation] which results in increased abundance of Malondialdehyde], in Dopaminergic Neurons, Cell Line (PMID 27535828)
- Curcumin inhibits the reaction [[Tartrazine results in increased lipid oxidation] which results in increased abundance of Malondialdehyde], in Liver (PMID 28239801)
- Curcumin inhibits the reaction [[Thioacetamide results in increased lipid oxidation] which results in increased abundance of Malondialdehyde], in Liver (PMID 32718261)
- Curcumin results in decreased lipid oxidation, in Heart (PMID 29315967)
- [Curcumin results in decreased lipid oxidation] which results in decreased abundance of Malondialdehyde, in Heart (PMID 29315967)
- pomegranate fruit rind promotes the reaction [Curcumin inhibits the reaction [[Thioacetamide results in increased lipid oxidation] which results in increased abundance of Malondialdehyde]], in Liver (PMID 32718261)
- Curcumin inhibits the reaction [AGT protein results in increased macrophage migration], in Myocardium (PMID 26648693)
- Curcumin inhibits the reaction [Diclofenac results in decreased maintenance of gastrointestinal epithelium], in Stomach (PMID 28733234)
- Curcumin inhibits the reaction [Diclofenac results in decreased maintenance of gastrointestinal epithelium], in Intestine, Small (PMID 28733234)
- Curcumin inhibits the reaction [Acetaminophen results in increased malate dehydrogenase activity], in Serum (PMID 33350580)
- Curcumin inhibits the reaction [Acetaminophen results in increased malate dehydrogenase activity], in Liver (PMID 33350580)
- Curcumin inhibits the reaction [aluminum acetate results in increased membrane lipid catabolic process], in Brain, Hippocampus (PMID 25496357)
- Curcumin inhibits the reaction [lead acetate results in increased membrane lipid catabolic process], in Brain, Hippocampus (PMID 25496357)
- Curcumin inhibits the reaction [[[Mercuric Chloride results in increased abundance of Mercury] which affects membrane lipid catabolic process] which results in increased abundance of Malondialdehyde], in Liver (PMID 27837179)
- Curcumin inhibits the reaction [Vitamin A deficiency results in increased membrane lipid catabolic process], in Microsomes, Liver (PMID 9350032)
- Curcumin inhibits the reaction [Vitamin A deficiency results in increased membrane lipid catabolic process], in Kidney, Microsomes (PMID 9350032)
- Curcumin inhibits the reaction [Vitamin A deficiency results in increased membrane lipid catabolic process], in Spleen, Microsomes (PMID 9350032)
- Curcumin inhibits the reaction [Vitamin A deficiency results in increased membrane lipid catabolic process], in Brain, Microsomes (PMID 9350032)
- Curcumin results in decreased membrane lipid catabolic process, in Brain (PMID 10517978)
- [Vitamin E co-treated with Curcumin co-treated with Propylthiouracil] results in increased membrane lipid catabolic process, in Mitochondria, Liver (PMID 19174171)
- Curcumin analog inhibits the reaction [Rotenone results in decreased mitochondrial electron transport, cytochrome c to oxygen], in Dopaminergic Neurons, Cell Line (PMID 27535828)
- Curcumin inhibits the reaction [Rotenone results in decreased mitochondrial electron transport, cytochrome c to oxygen], in Dopaminergic Neurons, Cell Line (PMID 27535828)
- Curcumin analog inhibits the reaction [Rotenone results in decreased mitochondrial electron transport, NADH to ubiquinone], in Dopaminergic Neurons, Cell Line (PMID 27535828)
- Curcumin inhibits the reaction [Rotenone results in decreased mitochondrial electron transport, NADH to ubiquinone], in Dopaminergic Neurons, Cell Line (PMID 27535828)
- Curcumin inhibits the reaction [sodium arsenite results in decreased mitochondrial membrane organization], in Corpus Striatum (PMID 27966075)
- Curcumin inhibits the reaction [[Cadmium Chloride results in increased abundance of Cadmium] which results in decreased mitochondrion organization], in Testis, Mitochondria (PMID 38841432)
- Curcumin inhibits the reaction [Cisplatin results in decreased mitochondrion organization], in Kidney Tubules, Proximal, Epithelial Cells (PMID 28698153)
- Curcumin inhibits the reaction [[Lipopolysaccharides co-treated with Tobacco Smoke Pollution] results in decreased mitochondrion organization], in Muscle, Skeletal (PMID 28951138)
- Curcumin inhibits the reaction [Potassium Dichromate results in decreased mitochondrion organization], in Kidney Tubules, Epithelial Cells, Mitochondria (PMID 32980475)
- Curcumin inhibits the reaction [Gentamicins results in decreased monoatomic ion homeostasis], in Blood, Serum (PMID 38056816)
- Curcumin results in decreased monocyte proliferation, in Blood (PMID 20332010)
- Curcumin inhibits the reaction [Atrazine results in decreased NADH dehydrogenase (ubiquinone) activity], in Heart (PMID 24863870)
- Curcumin inhibits the reaction [Cisplatin results in decreased NADH dehydrogenase (ubiquinone) activity], in Mitochondria (PMID 28698153)
- Curcumin inhibits the reaction [sodium arsenite results in decreased NADH dehydrogenase (ubiquinone) activity], in Brain, Frontal Lobe (PMID 24952339)
- Curcumin inhibits the reaction [sodium arsenite results in decreased NADH dehydrogenase (ubiquinone) activity], in Brain, Hippocampus (PMID 24952339)
- Curcumin inhibits the reaction [sodium arsenite results in decreased NADH dehydrogenase (ubiquinone) activity], in Corpus Striatum, Mitochondria (PMID 27966075)
- Curcumin inhibits the reaction [Thioacetamide results in increased necrotic cell death], in Hepatocytes (PMID 32718261)
- pomegranate fruit rind promotes the reaction [Curcumin inhibits the reaction [Thioacetamide results in increased necrotic cell death]], in Hepatocytes (PMID 32718261)
- Curcumin results in increased negative regulation of cardiac muscle hypertrophy, in Heart Ventricles (PMID 34453990)
- Curcumin inhibits the reaction [Ketamine results in increased negative regulation of cell population proliferation], in PC12 Cells (PMID 36305173)
- Curcumin inhibits the reaction [methylmercuric chloride results in increased negative regulation of cell population proliferation], in Astrocytes, Cells, Cultured (PMID 31330227)
- NFE2L2 protein promotes the reaction [Curcumin inhibits the reaction [methylmercuric chloride results in increased negative regulation of cell population proliferation]], in Astrocytes, Cells, Cultured (PMID 31330227)
- Curcumin inhibits the reaction [Gentamicins results in increased negative regulation of glutathione biosynthetic process], in Kidney, Heart (PMID 38056816)
- Curcumin inhibits the reaction [Doxorubicin results in increased negative regulation of glutathione peroxidase activity], in Heart (PMID 29315967)
- Curcumin inhibits the reaction [[Mercuric Chloride results in increased abundance of Mercury] which results in increased negative regulation of glutathione peroxidase activity], in Liver (PMID 27837179)
- Curcumin inhibits the reaction [Cisplatin results in increased negative regulation of mitochondrial membrane potential], in Mitochondria (PMID 28698153)
- Curcumin inhibits the reaction [1-Methyl-4-phenylpyridinium results in increased negative regulation of oxidative phosphorylation], in PC12 Cells (PMID 29209088)
- Curcumin inhibits the reaction [sodium arsenite affects negative regulation of phosphatase activity], in Liver (PMID 18809455)
- Curcumin results in increased negative regulation of superoxide anion generation, in Paraventricular Hypothalamic Nucleus, Intestinal Mucosa (PMID 34453990)
